# EIF3H (eukaryotic translation initiation factor 3 subunit H)

Organism: Homo sapiens
Source: PhosphoSitePlus regulatory sites

Modified sites with a known effect (1):
- S183 phosphorylation: VCKEKDFsPEALKKA | domain eIF3h_C | function: activity, induced | process: cell growth, altered | PMID 18544531

Protein type: Translation; Translation initiation
UniProt: O15372
